Reaction: CO2 + Succinyl-CoA + Reduced ferredoxin <-> Coenzyme A + 2-Oxoglutarate + Oxidized ferredoxin (SABIO-RK)